A drug

Properties
Formula: C19H17Cl2N3O5S
Exact mass: 469.0266
Mol weight: 470.33

Efficacy
Antibacterial, Cell wall biosynthesis inhibitor

Targets
penicillin binding protein

Pathways of the targets
Peptidoglycan biosynthesis (ko00550)

Class
Antibacterial
DG01710  beta-Lactam antibiotic
DG01713  Penicillin skeleton group
DG01480  Penicillin
DG01779  beta-Lactamase resistant penicillin

This drug is Dicloxacillin (USAN/INN).
KEGG drug D02348

Classification
Anatomical Therapeutic Chemical (ATC) classification > J ANTIINFECTIVES FOR SYSTEMIC USE > J01 ANTIBACTERIALS FOR SYSTEMIC USE > J01C BETA-LACTAM ANTIBACTERIALS, PENICILLINS > J01CF Beta-lactamase resistant penicillins > J01CF01 Dicloxacillin
Drug groups > Antibacterial > DG01710  beta-Lactam antibiotic > DG01713  Penicillin skeleton group > DG01480  Penicillin > DG00540  Dicloxacillin
Drug groups > Antibacterial > DG01779  beta-Lactamase resistant penicillin > DG00540  Dicloxacillin
Antimicrobials > Antibacterials > Cell wall biosynthesis inhibitor, beta-lactam > beta-Lactamase resistant penicillin

Comment
Same as: C06950
ATC code: J01CF01
Chemical structure group: DG00540
Product (DG00540): D02137<US>

Cross-references
CAS: 3116-76-5
PubChem: 7849407
LigandBox: D02348
NIKKAJI: J3.048A
